MNXR112515: R09066

Reaction: 7(1)-hydroxychlorophyllide a = chlorophyllide a
Not balanced or not checked.
Compounds:
- 7(1)-hydroxychlorophyllide a (MNXM1107778; chebi:48396), C35H34MgN4O6, charge 0, SMILES C=CC1=C(C)/C2=C/C3=N/C(=C4\C5=C(C(=O)[C@@H]4C(=O)OC)C(C)=C4/C=C6\N=C(/C=C/1N2[Mg]N45)C(CO)=C6CC)[C@@H](CCC(=O)O)[C@@H]3C
- chlorophyllide a (MNXM1108183; chebi:16900), C35H34MgN4O5, charge 0, SMILES C=CC1=C2C=C3C(C)=C(CC)C4=[N+]3[Mg-2]35N2C(=C1C)C=C1[C@@H](C)[C@H](CCC(=O)O)C(=[N+]13)C1=C2C(=C(C)C(=C4)N25)C(=O)[C@@H]1C(=O)OC

The same reaction in each source database:
- KEGG R09066: 7(1)-Hydroxychlorophyllide a <=> Chlorophyllide
- ModelSEED rxn15936 (R09066): 7-Hydroxychlorophyllide a = Chlorophyllide
